ribonucleoside-diphosphate reductase
Rhea reaction RHEA:23252

Enzyme classification: EC 1.17.4.1, ribonucleoside-diphosphate reductase
Equation: a 2'-deoxyribonucleoside 5'-diphosphate + [thioredoxin]-disulfide + H2O = a ribonucleoside 5'-diphosphate + [thioredoxin]-dithiol
Left side:
- a 2'-deoxyribonucleoside 5'-diphosphate [2'-deoxyribonucleoside 5'-diphosphate(3−)]: CHEBI:73316; formula C5H8O9P2R, charge -3; SMILES *[C@H]1C[C@H](O)[C@@H](COP(=O)([O-])OP(=O)([O-])[O-])O1
- [thioredoxin]-disulfide: GENERIC:10700; reactive part L-cystine residue (CHEBI:50058, position n/n+3)
- H2O [water]: CHEBI:15377; formula H2O, charge 0; SMILES O
Right side:
- a ribonucleoside 5'-diphosphate [nucleoside 5'-diphosphate(3−)]: CHEBI:57930; formula C5H8O10P2R, charge -3; SMILES *[C@@H]1O[C@H](COP(=O)([O-])OP(=O)([O-])[O-])[C@@H](O)[C@H]1O
- [thioredoxin]-dithiol: GENERIC:10698; reactive part L-cysteine residue (CHEBI:29950, position n); reactive part L-cysteine residue (CHEBI:29950, position n+3)
Reaction SMILES (left to right): *[C@H]1C[C@H](O)[C@@H](COP(=O)([O-])OP(=O)([O-])[O-])O1.*N[C@@H](CSSC[C@H](N*)C(*)=O)C(*)=O.[H]O[H]>>*[C@@H]1O[C@H](COP(=O)([O-])OP(=O)([O-])[O-])[C@@H](O)[C@H]1O.*N[C@@H](CS)C(*)=O.*N[C@@H](CS)C(*)=O
Status: approved, chemically balanced.
Gene Ontology function: GO:0004748 ribonucleoside-diphosphate reductase activity, thioredoxin disulfide as acceptor
Cross-references: EcoCyc RIBONUCLEOSIDE-DIP-REDUCTI-RXN; MetaCyc RIBONUCLEOSIDE-DIP-REDUCTI-RXN; KEGG R04294
General form of 4 reaction(s):
- dUDP + [thioredoxin]-disulfide + H2O = [thioredoxin]-dithiol + UDP (RHEA:28026)
- dGDP + [thioredoxin]-disulfide + H2O = [thioredoxin]-dithiol + GDP (RHEA:28030)
- dADP + [thioredoxin]-disulfide + H2O = [thioredoxin]-dithiol + ADP (RHEA:28034)
- dCDP + [thioredoxin]-disulfide + H2O = CDP + [thioredoxin]-dithiol (RHEA:28038)

Enzymes curated in Swiss-Prot (188 proteins, 100 organisms):
- Homo sapiens (Human): RRM1, Ribonucleoside-diphosphate reductase large subunit (P23921; physiological direction right-to-left; experimental; PMID:12615712, PMID:16376858, PMID:21336276, PMID:25237103, PMID:29460780); RRM2, Ribonucleoside-diphosphate reductase subunit M2 (P31350; physiological direction right-to-left; experimental; PMID:11517226, PMID:12615712, PMID:16376858, PMID:21336276); RRM2B, Ribonucleoside-diphosphate reductase subunit M2 B (Q7LG56; physiological direction right-to-left; experimental; PMID:11517226, PMID:12615712, PMID:16376858)
- Mus musculus (Mouse): Rrm1, Ribonucleoside-diphosphate reductase large subunit (P07742; physiological direction right-to-left; experimental; PMID:11517226, PMID:19176520); Rrm2, Ribonucleoside-diphosphate reductase subunit M2 (P11157; physiological direction right-to-left; experimental; PMID:11517226); Rrm2b, Ribonucleoside-diphosphate reductase subunit M2 B (Q6PEE3; physiological direction right-to-left; experimental; PMID:11517226, PMID:12858174)
- Mycobacterium tuberculosis (strain ATCC 25618 / H37Rv): nrdF2, Ribonucleoside-diphosphate reductase subunit beta nrdF2 (P9WH71; experimental; PMID:9335290); nrdF1, Ribonucleoside-diphosphate reductase subunit beta nrdF1 (P9WH73; by sequence model); nrdE, Ribonucleoside-diphosphate reductase subunit alpha (P9WH75; experimental; PMID:9335290); nrdZ, Vitamin B12-dependent ribonucleoside-diphosphate reductase (P9WH77)
- Neurospora crassa (strain ATCC 24698 / 74-OR23-1A / CBS 708.71 / DSM 1257 / FGSC 987): rnr-2, Ribonucleoside-diphosphate reductase small chain (Q9C167; by sequence model); rnr-1, Ribonucleoside-diphosphate reductase large chain (Q9UW15; experimental; PMID:10660063)
- Pyrococcus furiosus (strain ATCC 43587 / DSM 3638 / JCM 8422 / Vc1): rnr, Vitamin B12-dependent ribonucleoside-diphosphate reductase (E7FHX6; experimental; PMID:9012808)
- Thermoplasma acidophilum (strain ATCC 25905 / DSM 1728 / JCM 9062 / NBRC 15155 / AMRC-C165): Ta1475, Vitamin B12-dependent ribonucleoside-diphosphate reductase (Q9HI70; experimental; PMID:8990160)
- Trypanosoma brucei brucei: RNR1, Ribonucleoside-diphosphate reductase large subunit (O15909; physiological direction right-to-left; experimental; PMID:9192674); RNR2, Ribonucleoside-diphosphate reductase small chain (O15910; by sequence model)
- Vaccinia virus (strain Western Reserve) (VACV) (Vaccinia virus (strain WR)): OPG048, Ribonucleoside-diphosphate reductase small chain (P11158; physiological direction right-to-left; experimental; PMID:3534300, PMID:20628573); OPG080, Ribonucleoside-diphosphate reductase large subunit (P12848; physiological direction right-to-left; PMID:20628573)
- Acanthamoeba polyphaga mimivirus (APMV): RNR1, Ribonucleoside-diphosphate reductase large subunit (Q7T6Y8); RNR2, Ribonucleoside-diphosphate reductase small chain (Q7T6Y9; by sequence model)
- African swine fever virus (isolate Pig/Kenya/KEN-50/1950) (ASFV): Ken-057, Ribonucleoside-diphosphate reductase large subunit (P0C8H7); Ken-056, Ribonucleoside-diphosphate reductase small chain (P0C8I0; by sequence model)
- African swine fever virus (isolate Tick/Malawi/Lil 20-1/1983) (ASFV): Mal-053, Ribonucleoside-diphosphate reductase large subunit (P26685); Mal-052, Ribonucleoside-diphosphate reductase small chain (P26713; by sequence model)
- African swine fever virus (isolate Tick/South Africa/Pretoriuskop Pr4/1996) (ASFV): Pret-057, Ribonucleoside-diphosphate reductase large subunit (P0C8H8); Pret-056, Ribonucleoside-diphosphate reductase small chain (P0C8I1; by sequence model)
- African swine fever virus (isolate Warthog/Namibia/Wart80/1980) (ASFV): War-055, Ribonucleoside-diphosphate reductase large subunit (P0C8H9); War-054, Ribonucleoside-diphosphate reductase small chain (P0C8I2; by sequence model)
- African swine fever virus (strain Badajoz 1971 Vero-adapted) (Ba71V) (ASFV): Ba71V-045, Ribonucleoside-diphosphate reductase large subunit (P42491); Ba71V-044, Ribonucleoside-diphosphate reductase small chain (P42492; by sequence model)
- Agrobacterium fabrum (strain C58 / ATCC 33970) (Agrobacterium tumefaciens (strain C58)): nrdJ, Vitamin B12-dependent ribonucleotide reductase (Q8UEM4)
- Alcelaphine herpesvirus 1 (strain C500) (AlHV-1) (Malignant catarrhal fever virus): RIR2, Ribonucleoside-diphosphate reductase small subunit (O36410; by sequence model); RIR1, Ribonucleoside-diphosphate reductase large subunit (O36411; by sequence model)
- Aquifex aeolicus (strain VF5): nrdA, Ribonucleoside-diphosphate reductase subunit alpha (O66503); nrdB, Ribonucleoside-diphosphate reductase subunit beta (O67475; by sequence model)
- Arabidopsis thaliana (Mouse-ear cress): RNR2B, Ribonucleoside-diphosphate reductase small chain B (P0DKH3; by sequence model); RNR2A, Ribonucleoside-diphosphate reductase small chain A (P50651; by sequence model); TSO2, Ribonucleoside-diphosphate reductase small chain C (Q9LSD0; by sequence model); RNR1, Ribonucleoside-diphosphate reductase large subunit (Q9SJ20)
- Bacillus phage SPbeta (Bacillus phage SPBc2) (Bacteriophage SP-beta): bnrdE, Ribonucleoside-diphosphate reductase nrdEB subunit alpha (O64173); bnrdF, Ribonucleoside-diphosphate reductase subunit beta (O64174; by sequence model)
- Bacillus subtilis (strain 168): yosP, SPbeta prophage-derived ribonucleoside-diphosphate reductase subunit beta (O30601; by sequence model); nrdEB, Ribonucleoside-diphosphate reductase NrdEB subunit alpha (O31875); nrdE, Ribonucleoside-diphosphate reductase subunit alpha (P50620); nrdF, Ribonucleoside-diphosphate reductase subunit beta (P50621; by sequence model)
- Bdellovibrio bacteriovorus (strain ATCC 15356 / DSM 50701 / NCIMB 9529 / HD100): nrdJ, Vitamin B12-dependent ribonucleotide reductase (Q6MNP6)
- Bovine herpesvirus 1.1 (strain Cooper) (BoHV-1) (Infectious bovine rhinotracheitis virus): RIR1, Ribonucleoside-diphosphate reductase large subunit (P50646; by sequence model); RIR2, Ribonucleoside-diphosphate reductase small subunit (Q01319; by sequence model)
- Bradyrhizobium diazoefficiens (strain JCM 10833 / BCRC 13528 / IAM 13628 / NBRC 14792 / USDA 110): nrdJ, Vitamin B12-dependent ribonucleotide reductase (Q89MB9)
- Buchnera aphidicola subsp. Acyrthosiphon pisum (strain APS) (Acyrthosiphon pisum symbiotic bacterium): nrdB, Ribonucleoside-diphosphate reductase subunit beta (P57275; by sequence model); nrdA, Ribonucleoside-diphosphate reductase subunit alpha (P57276)
- Buchnera aphidicola subsp. Baizongia pistaciae (strain Bp): nrdA, Ribonucleoside-diphosphate reductase subunit alpha (Q89AS4); nrdB, Ribonucleoside-diphosphate reductase subunit beta (Q89AS5; by sequence model)
- Buchnera aphidicola subsp. Schizaphis graminum (strain Sg): nrdA, Ribonucleoside-diphosphate reductase subunit alpha (Q8K9W3); nrdB, Ribonucleoside-diphosphate reductase subunit beta (Q8K9W4; by sequence model)
- Caenorhabditis elegans: rnr-2, Ribonucleoside-diphosphate reductase small chain (P42170; by sequence model); rnr-1, Ribonucleoside-diphosphate reductase large subunit (Q03604)
- Chlamydia muridarum (strain MoPn / Nigg): nrdB, Ribonucleoside-diphosphate reductase subunit beta (Q9PL92); nrdA, Ribonucleoside-diphosphate reductase subunit alpha (Q9PL93)
- Chlamydia pneumoniae (Chlamydophila pneumoniae): nrdB, Ribonucleoside-diphosphate reductase subunit beta (Q9Z6S4); nrdA, Ribonucleoside-diphosphate reductase subunit alpha (Q9Z6S5)
- Chlamydia trachomatis serovar D (strain ATCC VR-885 / DSM 19411 / UW-3/Cx): nrdA, Ribonucleoside-diphosphate reductase subunit alpha (O84834); nrdB, Ribonucleoside-diphosphate reductase subunit beta (O84835)
- Cryptosporidium parvum: RNR1, Ribonucleoside-diphosphate reductase large chain (O61065)
- Danio rerio (Zebrafish) (Brachydanio rerio): rrm1, Ribonucleoside-diphosphate reductase large subunit (P79732; physiological direction right-to-left; by similarity); rrm2, Ribonucleoside-diphosphate reductase subunit M2 (P79733; physiological direction right-to-left; by similarity)
- Dictyostelium discoideum (Social amoeba): rnrB-1, Ribonucleoside-diphosphate reductase small subunit (P42521; by sequence model); rnrA, Ribonucleoside-diphosphate reductase large subunit (Q54Q71)
- Drosophila melanogaster (Fruit fly): RnrL, Ribonucleoside-diphosphate reductase large subunit (P48591); RnrS, Ribonucleoside-diphosphate reductase subunit M2 (P48592; by sequence model)
- Encephalitozoon cuniculi (strain GB-M1) (Microsporidian parasite): ECU10_0920, Ribonucleoside-diphosphate reductase large chain (Q8SR37); ECU06_0730, Ribonucleoside-diphosphate reductase small chain (Q8SRR2; by sequence model)
- Enterobacteria phage T4 (Bacteriophage T4): NRDB, Ribonucleoside-diphosphate reductase subunit beta (P11156; by sequence model); NRDA, Ribonucleoside-diphosphate reductase subunit alpha (P32282)
- Epstein-Barr virus (strain AG876) (HHV-4) (Human herpesvirus 4): RIR1, Ribonucleoside-diphosphate reductase large subunit (P0C702; by sequence model); RIR2, Ribonucleoside-diphosphate reductase small subunit (P0CAP7; by sequence model)
- Epstein-Barr virus (strain B95-8) (HHV-4) (Human herpesvirus 4): RIR1, Ribonucleoside-diphosphate reductase large subunit (P03190; by sequence model); RIR2, Ribonucleoside-diphosphate reductase small subunit (P0CAP6; by sequence model)
- Equine herpesvirus 1 (strain Ab4p) (EHV-1) (Equine abortion virus): RIR1, Ribonucleoside-diphosphate reductase large subunit (P28846; by sequence model); RIR2, Ribonucleoside-diphosphate reductase small subunit (P28847; by sequence model)
- Equine herpesvirus 2 (strain 86/87) (EHV-2): RIR2, Ribonucleoside-diphosphate reductase small subunit (Q66662; by sequence model); RIR1, Ribonucleoside-diphosphate reductase large subunit (Q66663; by sequence model)
- Equine herpesvirus 4 (strain 1942) (EHV-4) (Equine rhinopneumonitis virus): RIR1, Ribonucleoside-diphosphate reductase large subunit (P50642; by sequence model); RIR2, Ribonucleoside-diphosphate reductase small subunit (P50644; by sequence model)
- Escherichia coli (strain K12): nrdA, Ribonucleoside-diphosphate reductase 1 subunit alpha (P00452); nrdF, Ribonucleoside-diphosphate reductase 2 subunit beta (P37146; by sequence model); nrdE, Ribonucleoside-diphosphate reductase 2 subunit alpha (P39452); nrdB, Ribonucleoside-diphosphate reductase 1 subunit beta (P69924; by sequence model)
- Escherichia coli O157:H7: nrdB, Ribonucleoside-diphosphate reductase 1 subunit beta (P69925; by sequence model)
- Frog virus 3 (isolate Goorha) (FV-3): FV3-067L, Putative ribonucleoside-diphosphate reductase small subunit 067L (Q6GZQ8); FV3-038R, Putative ribonucleoside-diphosphate reductase large subunit (Q6GZT8)
- Gallid herpesvirus 2 (strain Chicken/Md5/ATCC VR-987) (GaHV-2) (Marek's disease herpesvirus type 1): RIR2, Ribonucleoside-diphosphate reductase small subunit (Q77MS0; by sequence model); RIR1, Ribonucleoside-diphosphate reductase large subunit (Q77MS1; by sequence model)
- Haemophilus influenzae (strain ATCC 51907 / DSM 11121 / KW20 / Rd): nrdA, Ribonucleoside-diphosphate reductase subunit alpha (P43754); nrdB, Ribonucleoside-diphosphate reductase subunit beta (P43755; by sequence model)
- Halalkalibacterium halodurans (strain ATCC BAA-125 / DSM 18197 / FERM 7344 / JCM 9153 / C-125) (Bacillus halodurans): nrdB, Ribonucleoside-diphosphate reductase subunit beta (Q9KFH7)
- Helicobacter pylori (strain ATCC 700392 / 26695) (Campylobacter pylori): nrdA, Ribonucleoside-diphosphate reductase subunit alpha (P55982); nrdB, Ribonucleoside-diphosphate reductase subunit beta (P55983; by sequence model)
- Helicobacter pylori (strain J99 / ATCC 700824) (Campylobacter pylori J99): nrdB, Ribonucleoside-diphosphate reductase subunit beta (Q9ZKC3; by sequence model); nrdA, Ribonucleoside-diphosphate reductase subunit alpha (Q9ZLF9)
- Human herpesvirus 1 (strain 17) (HHV-1) (Human herpes simplex virus 1): RIR1, Ribonucleoside-diphosphate reductase large subunit (P08543; by sequence model); RIR2, Ribonucleoside-diphosphate reductase small subunit (P10224; by sequence model)
- Human herpesvirus 1 (strain KOS) (HHV-1) (Human herpes simplex virus 1): RIR2, Ribonucleoside-diphosphate reductase small subunit (P06474; by sequence model)
- Human herpesvirus 2 (strain 333) (HHV-2) (Human herpes simplex virus 2): RIR1, Ribonucleoside-diphosphate reductase large subunit (P09853; by sequence model); RIR2, Ribonucleoside-diphosphate reductase small subunit (P69520; by sequence model)
- Human herpesvirus 2 (strain HG52) (HHV-2) (Human herpes simplex virus 2): RIR2, Ribonucleoside-diphosphate reductase small subunit (P69521; by sequence model); RIR1, Ribonucleoside-diphosphate reductase large subunit (P89462; by sequence model)
- Human herpesvirus 4 (strain GD1) (HHV-4): RIR2, Ribonucleoside-diphosphate reductase small subunit (P0C701; by sequence model); RIR1, Ribonucleoside-diphosphate reductase large subunit (Q3KSU5; by sequence model)
- Human herpesvirus 8 type P (isolate GK18) (HHV-8) (Kaposi's sarcoma-associated herpesvirus): RIR2, Ribonucleoside-diphosphate reductase small subunit (F5HAW0; by sequence model); RIR1, Ribonucleoside-diphosphate reductase large subunit (Q2HR67; by sequence model)
- Invertebrate iridescent virus 3 (IIV-3) (Mosquito iridescent virus): IIV3-065R, Ribonucleoside-diphosphate reductase large subunit (Q196Z5); IIV3-048L, Probable ribonucleoside-diphosphate reductase small subunit 048L (Q197B2)
- Invertebrate iridescent virus 6 (IIV-6) (Chilo iridescent virus): IIV6-085L, Ribonucleoside-diphosphate reductase large subunit (O55716); IIV6-376L, Probable ribonucleoside-diphosphate reductase small subunit 376L (Q91FE8)
- Leishmania amazonensis: Ribonucleoside-diphosphate reductase small subunit (O46310; by sequence model)
- Leptospira interrogans serogroup Icterohaemorrhagiae serovar Lai (strain 56601): nrdJ, Vitamin B12-dependent ribonucleotide reductase (Q8F3P1)
- Leptospira interrogans serogroup Icterohaemorrhagiae serovar copenhageni (strain Fiocruz L1-130): nrdJ, Vitamin B12-dependent ribonucleotide reductase (Q72S00)
- Macaca fascicularis (Crab-eating macaque) (Cynomolgus monkey): RRM2B, Ribonucleoside-diphosphate reductase subunit M2 B (Q4R741; physiological direction right-to-left; by similarity); RRM2, Ribonucleoside-diphosphate reductase subunit M2 (Q4R7Q7; physiological direction right-to-left; by similarity)
- Mesocricetus auratus (Golden hamster): RRM2, Ribonucleoside-diphosphate reductase subunit M2 (Q60561; physiological direction right-to-left; by similarity)
- Monkeypox virus (MPXV): OPG048, Ribonucleoside-diphosphate reductase small chain (A0A7H0DN21; by sequence model); OPG080, Ribonucleoside-diphosphate reductase large subunit (A0A7H0DN52; physiological direction right-to-left; by similarity)
- Mycobacterium bovis (strain ATCC BAA-935 / AF2122/97): nrdE, Ribonucleoside-diphosphate reductase subunit alpha (P0A5W9)
- Mycobacterium leprae (strain TN): nrdE, Ribonucleoside-diphosphate reductase subunit alpha (Q9CBQ0); nrdF, Ribonucleoside-diphosphate reductase subunit beta (Q9CBQ2; by sequence model)
- Mycobacterium tuberculosis (strain CDC 1551 / Oshkosh): nrdF2, Ribonucleoside-diphosphate reductase subunit beta nrdF2 (P9WH70; by sequence model); nrdF1, Ribonucleoside-diphosphate reductase subunit beta nrdF1 (P9WH72; by sequence model); nrdE, Ribonucleoside-diphosphate reductase subunit alpha (P9WH74); nrdZ, Vitamin B12-dependent ribonucleoside-diphosphate reductase (P9WH76)
- Mycolicibacterium smegmatis (strain ATCC 700084 / mc(2)155) (Mycobacterium smegmatis): nrdE1, Ribonucleoside-diphosphate reductase subunit alpha 1 (P0CG99); nrdE2, Ribonucleoside-diphosphate reductase subunit alpha 2 (P0CH00)
- Mycoplasmoides gallisepticum (strain R(low / passage 15 / clone 2)) (Mycoplasma gallisepticum): nrdF, Ribonucleoside-diphosphate reductase subunit beta (Q9XC20)
- Mycoplasmoides genitalium (strain ATCC 33530 / DSM 19775 / NCTC 10195 / G37) (Mycoplasma genitalium): nrdF, Ribonucleoside-diphosphate reductase subunit beta (P47471); nrdE, Ribonucleoside-diphosphate reductase subunit alpha (P47473)
- Mycoplasmoides pneumoniae (strain ATCC 29342 / M129 / Subtype 1) (Mycoplasma pneumoniae): nrdF, Ribonucleoside-diphosphate reductase subunit beta (P75461); nrdE, Ribonucleoside-diphosphate reductase subunit alpha (P78027)
- Nicotiana tabacum (Common tobacco): Ribonucleoside-diphosphate reductase small chain (P49730; by sequence model)
- Ostreid herpesvirus 1 (isolate France) (OsHV-1) (Pacific oyster herpesvirus): Ribonucleoside-diphosphate reductase large subunit (Q6R7H4); ORF20, Ribonucleoside-diphosphate reductase small chain (Q6R7K3)
- Plasmodium falciparum (isolate Dd2): RNR1, Ribonucleoside-diphosphate reductase large subunit (P50648); RNR2, Ribonucleoside-diphosphate reductase small chain (P50650; by sequence model)
- Plasmodium falciparum (isolate FCR-3 / Gambia): RNR1, Ribonucleoside-diphosphate reductase large subunit (P50647); RNR2, Ribonucleoside-diphosphate reductase small subunit (P50649; by sequence model)
- Pongo abelii (Sumatran orangutan) (Pongo pygmaeus abelii): RRM1, Ribonucleoside-diphosphate reductase large subunit (Q5R919; physiological direction right-to-left; by similarity); RRM2B, Ribonucleoside-diphosphate reductase subunit M2 B (Q5R9G0; physiological direction right-to-left; by similarity)
- Psittacid herpesvirus 1 (isolate Amazon parrot/-/97-0001/1997) (PsHV-1) (Pacheco's disease virus): RIR2, Ribonucleoside-diphosphate reductase small subunit (Q6UDJ1; by sequence model); RIR1, Ribonucleoside-diphosphate reductase large subunit (Q6UDJ2; by sequence model)
- Rattus norvegicus (Rat): Rrm2, Ribonucleoside-diphosphate reductase subunit M2 (Q4KLN6; physiological direction right-to-left; by similarity)
- Red sea bream iridovirus (RSIV): RR-2, Ribonucleoside-diphosphate reductase small chain (Q9QTF2; by sequence model)
- Rhodopirellula baltica (strain DSM 10527 / NCIMB 13988 / SH1): nrdJ, Vitamin B12-dependent ribonucleotide reductase (Q7UI46)
- Saccharomyces cerevisiae (strain ATCC 204508 / S288c) (Baker's yeast): RNR2, Ribonucleoside-diphosphate reductase small chain 1 (P09938; by sequence model); RNR1, Ribonucleoside-diphosphate reductase large chain 1 (P21524); RNR3, Ribonucleoside-diphosphate reductase large chain 2 (P21672); RNR4, Ribonucleoside-diphosphate reductase small chain 2 (P49723; by sequence model)
- Saimiriine herpesvirus 2 (strain 11) (SaHV-2) (Herpesvirus saimiri): RIR1, Ribonucleoside-diphosphate reductase large subunit (Q01037; by sequence model); RIR2, Ribonucleoside-diphosphate reductase small subunit (Q01038; by sequence model)
- Salmonella typhimurium (strain LT2 / SGSC1412 / ATCC 700720): nrdF, Ribonucleoside-diphosphate reductase 2 subunit beta (P17424; by sequence model); nrdA, Ribonucleoside-diphosphate reductase 1 subunit alpha (P37426); nrdB, Ribonucleoside-diphosphate reductase 1 subunit beta (P37427; by sequence model); nrdE, Ribonucleoside-diphosphate reductase 2 subunit alpha (Q08698)
- Schizosaccharomyces pombe (strain 972 / ATCC 24843) (Fission yeast): cdc22, Ribonucleoside-diphosphate reductase large chain (P36602); suc22, Ribonucleoside-diphosphate reductase small chain (P36603; by sequence model)
- Spisula solidissima (Atlantic surf-clam): Ribonucleoside-diphosphate reductase small chain (P07201; by sequence model)
- Streptantibioticus cattleyicolor (Streptomyces cattleya): nrdJ, Vitamin B12-dependent ribonucleotide reductase (Q9XD73)
- Streptomyces avermitilis (strain ATCC 31267 / DSM 46492 / JCM 5070 / NBRC 14893 / NCIMB 12804 / NRRL 8165 / MA-4680): nrdJ, Vitamin B12-dependent ribonucleotide reductase (Q82KE2)
- Streptomyces clavuligerus: nrdJ, Vitamin B12-dependent ribonucleotide reductase (O54196)
- Streptomyces coelicolor (strain ATCC BAA-471 / A3(2) / M145): nrdJ, Vitamin B12-dependent ribonucleotide reductase (O69981)
- Suid herpesvirus 1 (strain Kaplan) (SuHV-1) (Pseudorabies virus (strain Kaplan)): RIR1, Ribonucleoside-diphosphate reductase large subunit (P50643; by sequence model); RIR2, Ribonucleoside-diphosphate reductase small subunit (P50645; by sequence model)
- Swinepox virus (strain Kasza) (SWPV): C14L, Ribonucleoside-diphosphate reductase small chain (P32209; by sequence model)
- Synechocystis sp. (strain ATCC 27184 / PCC 6803 / Kazusa): nrdA, Ribonucleoside-diphosphate reductase subunit alpha (P74240)
- Treponema pallidum (strain DSM 117211 / Nichols): nrdB, Ribonucleoside-diphosphate reductase subunit beta (O83092; by sequence model); nrdA, Ribonucleoside-diphosphate reductase subunit alpha (O83972)
- Vaccinia virus (strain Ankara) (VACV): OPG048, Ribonucleoside-diphosphate reductase small chain (O57175; by sequence model); OPG080, Ribonucleoside-diphosphate reductase large subunit (Q76RD8; physiological direction right-to-left; by similarity)
- Vaccinia virus (strain Copenhagen) (VACV): OPG048, Ribonucleoside-diphosphate reductase small chain (P20493; by sequence model); OPG080, Ribonucleoside-diphosphate reductase large subunit (P20503; physiological direction right-to-left; by similarity)
- Vaccinia virus (strain L-IVP) (VACV): OPG048, Ribonucleoside-diphosphate reductase small chain (P29883; by sequence model)
- Varicella-zoster virus (strain Dumas) (HHV-3) (Human herpesvirus 3): RIR2, Ribonucleoside-diphosphate reductase small subunit (P09247; by sequence model); RIR1, Ribonucleoside-diphosphate reductase large subunit (P09248; by sequence model)
- Varicella-zoster virus (strain Oka vaccine) (HHV-3) (Human herpesvirus 3): RIR1, Ribonucleoside-diphosphate reductase large subunit (Q4JQV6; by sequence model); RIR2, Ribonucleoside-diphosphate reductase small subunit (Q4JQV7; by sequence model)
- Variola virus: OPG048, Ribonucleoside-diphosphate reductase small chain (P0DSS8; by sequence model); OPG080, Ribonucleoside-diphosphate reductase large subunit (P0DSV2; physiological direction right-to-left; by similarity)
- Variola virus (isolate Human/India/Ind3/1967) (VARV) (Smallpox virus): OPG048, Ribonucleoside-diphosphate reductase small chain (P0DSS7; by sequence model); OPG080, Ribonucleoside-diphosphate reductase large subunit (P0DSV1; physiological direction right-to-left; by similarity)
- Yaba-like disease virus (YLDV): 20L, Ribonucleoside-diphosphate reductase small chain (Q9DHU2; by sequence model)

Literature: PMID:16376858
